# HGF/MSP/plasminogen-like protein
KEGG ortholog K23489
Symbol: SVH1, Teq

Pathways
- Axon regeneration (map04361)

Functional classification
- KEGG Orthology (KO) > Brite Hierarchies > Protein families: metabolism > Peptidases and inhibitors
- Peptidases and inhibitors > Serine peptidases > Family S1: chymotrypsin family

Genes in model organisms
- Drosophila melanogaster (fruit fly): teq
- Caenorhabditis elegans (nematode): svh-1

References
- Li C et al. The growth factor SVH-1 regulates axon regeneration in C. elegans via the JNK MAPK cascade. Nat Neurosci 15:551-7 (2012) doi:10.1038/nn.3052
